# Rv1556 regulon

Organism: Mycobacterium tuberculosis H37Rv
Source: Abasy Atlas

Activated targets (1):
- Rv1556, HTH-type transcriptional regulator: weak evidence

Targets with no stated sign (12):
- mmpL6, transmembrane transport protein MmpL6: weak evidence
- cysO, sulfur carrier protein CysO: weak evidence
- Rv2884, transcriptional regulator: weak evidence
- moeZ, adenylyltransferase/sulfurtransferase: weak evidence
- Rv0135c, transcriptional regulator: weak evidence
- espE, ESX-1 secretion-associated protein EspE: weak evidence
- trxC, thioredoxin TrxC: weak evidence
- Rv1572c: weak evidence
- cyp138, cytochrome P450 Cyp138: weak evidence
- atpA, ATP synthase subunit alpha: weak evidence
- Rv1573, phage protein: weak evidence
- topA, DNA topoisomerase I: weak evidence

Regulator gene: HTH-type transcriptional regulator
